Biosynthetic Pathway for the Notoamides, Stephacidin A, and Versicolamide B
PMC4353397
